CFAP100 (coiled-coil domain containing 37)
Signalling relations curated in SPIKE. Organism: Homo sapiens.

- Upstream: CK2 activates (+) CFAP100 by phosphorylation [Bandhakavi 2003, PMID 12435747]